poly-hydroxy fatty acids biosynthesis

Organism: Arabidopsis thaliana
Source: AraCyc 15.0

Identifier: PWY-6710
Synonyms: free fatty acid epoxidation via a P450
Pathway class: Hydroxylated Fatty Acid Biosynthesis
Linked pathways: 9,10-epoxystearate -> cutin biosynthesis
Evidence: experimental
References: PMID 19120447

Summary:
An Arabidopsis cytochrome P450, CYP77A4, was shown to catalyze expoxidation of free fatty acids, the first one of its kind characterized in plants [PMID 19120447]. The epoxides can be further metabolized by epoxide hydrolases and fatty acid hydroxylases to diols and poly-hydroxy fatty acids. Some of the derived metabolites are cutin monomers, i.e. 18-hydroxy-9,10-epoxystearate (see cutin biosynthesis), some others have antifungal properties possibly involved in plant defense, i.e. 12,13,17-trihydroxyoctadeca-9-enoate.

Reactions in order:
1. α-linolenate + NADPH + oxygen + H+ => (9Z,12Z)-15,16-epoxyoctadeca-9,12-dienoate + NADP+ + H2O (EC 1.14.13; RXN-12139)
   enzyme: AT5G04630, encoded by AT5G04630.1; evidence: computational
   enzyme: AT1G64900, encoded by AT1G64900.1; evidence: computational
   enzyme: AT1G64930, encoded by AT1G64930.1; evidence: computational
   enzyme: AT3G03470, encoded by AT3G03470.1; evidence: computational
   enzyme: AT3G10560, encoded by AT3G10560.1; evidence: computational
   enzyme: linolenate epoxidase, encoded by AT5G04660.1; Km α-linolenate 29 µM; evidence: experimental, PMID 19120447
   enzyme: AT1G11600, encoded by AT1G11600.1; evidence: computational
2. (9Z,12Z)-15,16-epoxyoctadeca-9,12-dienoate + H2O => (9Z,12Z)-15,16-dihydroxyoctadeca-9,12-dienoate (EC 3.3.2.10; RXN-12140)
   enzyme: epoxide hydrolase, gene not recorded; evidence: experimental, PMID 19120447
3. α-linolenate + oxygen + NADPH + H+ => (12Z,15Z)-9,10-epoxyoctadeca-12,15-dienoate + NADP+ + H2O (EC 1.14.13; RXN-12137)
   enzyme: AT3G03470, encoded by AT3G03470.1; evidence: computational
   enzyme: AT1G11600, encoded by AT1G11600.1; evidence: computational
   enzyme: AT1G64930, encoded by AT1G64930.1; evidence: computational
   enzyme: linolenate epoxidase, encoded by AT5G04660.1; Km α-linolenate 29 µM; evidence: experimental, PMID 19120447
   enzyme: AT5G04630, encoded by AT5G04630.1; evidence: computational
   enzyme: AT3G10560, encoded by AT3G10560.1; evidence: computational
   enzyme: AT1G64900, encoded by AT1G64900.1; evidence: computational
4. (12Z,15Z)-9,10-epoxyoctadeca-12,15-dienoate + H2O => (12Z,15Z)-9,10-dihydroxyoctadeca-12,15-dienoate (EC 3.3.2.10; RXN-12141)
   enzyme: epoxide hydrolase, gene not recorded; evidence: experimental, PMID 19120447
5. α-linolenate + oxygen + NADPH + H+ => (9Z,15Z)-12,13-epoxy-octadeca-9,15-dienoate + NADP+ + H2O (EC 1.14.13; RXN-12138)
   enzyme: AT3G10560, encoded by AT3G10560.1; evidence: computational
   enzyme: linolenate epoxidase, encoded by AT5G04660.1; Km α-linolenate 29 µM; evidence: experimental, PMID 19120447
   enzyme: AT3G03470, encoded by AT3G03470.1; evidence: computational
   enzyme: AT1G64930, encoded by AT1G64930.1; evidence: computational
   enzyme: AT5G04630, encoded by AT5G04630.1; evidence: computational
   enzyme: AT1G64900, encoded by AT1G64900.1; evidence: computational
   enzyme: AT1G11600, encoded by AT1G11600.1; evidence: computational
6. (9Z,15Z)-12,13-epoxy-octadeca-9,15-dienoate + H2O => (9Z,15Z)-12,13-dihydroxyoctadeca-9,15-dienoate (EC 3.3.2.10; RXN-12142)
   enzyme: epoxide hydrolase, gene not recorded; evidence: experimental, PMID 19120447
7. a [glycerolipid]-linoleate + 2 ferrocytochrome b5 + oxygen + 2 H+ => a [glycerolipid]-vernolate + 2 ferricytochrome b5 + H2O (EC 1.14.18; RXN-9703)
   enzyme: linoleate epoxidase, encoded by AT5G04660.1; Km linoleate 61 µM; evidence: experimental, PMID 19120447. Note: The epoxide, vernolate, formed is a mixture of 12S/13R and 12R/13S in the ratio of 90:10 [PMID 19120447].
   enzyme: AT5G04630, encoded by AT5G04630.1; evidence: computational
   enzyme: AT1G64930, encoded by AT1G64930.1; evidence: computational
   enzyme: AT1G11600, encoded by AT1G11600.1; evidence: computational
   enzyme: AT1G64900, encoded by AT1G64900.1; evidence: computational
   enzyme: AT3G03470, encoded by AT3G03470.1; evidence: computational
   enzyme: AT3G10560, encoded by AT3G10560.1; evidence: computational
8. vernolate + NADPH + oxygen + H+ => 9,10-12,13-diepoxyoctadecanoate + NADP+ + H2O (EC 1.14.13; RXN-12136)
   enzyme: AT1G64900, encoded by AT1G64900.1; evidence: computational
   enzyme: AT1G64930, encoded by AT1G64930.1; evidence: computational
   enzyme: AT5G04630, encoded by AT5G04630.1; evidence: computational
   enzyme: AT3G10560, encoded by AT3G10560.1; evidence: computational
   enzyme: AT3G03470, encoded by AT3G03470.1; evidence: computational
   enzyme: AT1G11600, encoded by AT1G11600.1; evidence: computational
   enzyme: vernolate expoxidase, encoded by AT5G04660.1; evidence: experimental, PMID 19120447
9. vernolate + H2O => (9Z)-12,13-dihydroxyoctadeca-9-enoate (EC 3.3.2.10; RXN-12134)
   enzyme: epoxide hydrolase, gene not recorded; evidence: experimental, PMID 19120447
10. (9Z)-12,13-dihydroxyoctadeca-9-enoate + oxygen + NADPH + H+ => (9Z)-12,13,17-trihydroxyoctadeca-9-enoate + NADP+ + H2O (EC 1.14.13; RXN-12135)
   no enzyme is linked to this step in the database
11. oleate + NADPH + oxygen + H+ => 9,10-epoxystearate + NADP+ + H2O (EC 1.14.13; RXN-12143)
   enzyme: AT3G03470, encoded by AT3G03470.1; evidence: computational
   enzyme: AT3G10560, encoded by AT3G10560.1; evidence: computational
   enzyme: AT1G11600, encoded by AT1G11600.1; evidence: computational
   enzyme: AT1G64900, encoded by AT1G64900.1; evidence: computational
   enzyme: AT1G64930, encoded by AT1G64930.1; evidence: computational
   enzyme: AT5G04630, encoded by AT5G04630.1; evidence: computational
   enzyme: oleate epoxidase, encoded by AT5G04660.1; Km oleate 84 µM; evidence: experimental, PMID 19120447. Note: The epoxide formed is a mixture of two enantiomers, 9S/10R and 9R/10S, in the ratio of 33:77 [PMID 19120447].

Genes (7): CYP77A9, CYP89A2, CYP89A7, CYP89A9, UNE9, CYP77A4, CYP77B1
